TULP3-Intraflagellar transport complex A
Homo sapiens, CORUM

The IFT-A complex is a distinct submodule of the IFT/lebercilin protein complex. TULP3 has been identified as a potential new member of the IFT-A complex. (PMID: 24563533)

Synonyms: TULP3-IFT-A complex
Functions: cilium; intraciliary anterograde transport; intraciliary transport
Disease: Disruption of the intraflagellar protein transport causes Leber congenital amaurosis. (PMID: 21606596)
Cell line: HEK293-T cells
Purification: affinity chromatography technology; mass spectrometry studies of complexes
Reference: PMID 24563533

Subunits (7):
- IFT43 (intraflagellar transport 43): Intraflagellar transport protein 43 homolog
- IFT122 (intraflagellar transport 122): Intraflagellar transport protein 122 homolog
- WDR35 (WD repeat domain 35): WD repeat-containing protein 35
- IFT140 (intraflagellar transport 140): Intraflagellar transport protein 140 homolog
- WDR19 (WD repeat domain 19): WD repeat-containing protein 19
- TULP3 (TUB like protein 3): Tubby-related protein 3
- TTC21B (tetratricopeptide repeat domain 21B): Tetratricopeptide repeat protein 21B
